MNXR158721: Acyl Coenzyme A:Cholesterol O-Acyltransferase

Reaction: tetradecanoyl-CoA (MNXM1104283) + cholesterol (MNXM726122) = CoA (MNXM727276) + cholesteryl myristate (MNXM736459)
Mass and charge balanced.
Compounds:
- tetradecanoyl-CoA (MNXM1104283; chebi:57385), C35H58N7O17P3S, charge -4, SMILES CCCCCCCCCCCCCC(=O)SCCNC(=O)CCNC(=O)[C@H](O)C(C)(C)COP(=O)([O-])OP(=O)([O-])OC[C@H]1O[C@@H](N2C=NC3=C2N=CN=C3N)[C@H](O)[C@@H]1OP(=O)([O-])[O-]
- cholesterol (MNXM726122; chebi:16113), C27H46O, charge 0, SMILES CC(C)CCC[C@@H](C)[C@H]1CC[C@H]2[C@@H]3CC=C4C[C@@H](O)CC[C@]4(C)[C@H]3CC[C@]12C
- CoA (MNXM727276; chebi:57287), C21H32N7O16P3S, charge -4, SMILES CC(C)(COP(=O)([O-])OP(=O)([O-])OC[C@H]1O[C@@H](N2C=NC3=C2N=CN=C3N)[C@H](O)[C@@H]1OP(=O)([O-])[O-])[C@@H](O)C(=O)NCCC(=O)NCCS
- cholesteryl myristate (MNXM736459; chebi:84304), C41H72O2, charge 0, SMILES CCCCCCCCCCCCCC(=O)O[C@H]1CC[C@@]2(C)C(=CC[C@H]3[C@@H]4CC[C@H]([C@H](C)CCCC(C)C)[C@@]4(C)CC[C@@H]32)C1

The same reaction in each source database:
- BiGG HMR_3627 (Acyl Coenzyme A:Cholesterol O-Acyltransferase): Coenzyme A + Cholest-5-En-3Beta-Yl Tetradecanoate = Chsterol c + Tetradecanoyl-CoA (n-C14:0CoA)
- VMH HMR_3627: cholesterol + Tetradecanoyl-CoA (n-C14:0CoA) => Coenzyme A + Cholest-5-En-3Beta-Yl Tetradecanoate
